E2f1 (E2F transcription factor 1)
Drosophila melanogaster, DroID transcription factor to gene interactions

Targets from REDfly-18-JAN-11 (1):
- hid (head involution defective)
